TG (Homo sapiens): relations recorded in Comparative Toxicogenomics Database
This database curates links between chemicals and genes. Its gene-to-gene pairs are inferred by rule, often only because both genes are linked to the same chemical, so the cited papers may not show a direct effect.

TG has its expression controlled by BRAF [PMID 26751190]; TSHB [PMID 26751190].
TG has its state changed by SLCO1B1 [PMID 20176623, 28644858]; SLCO1B3 [PMID 20176623, 28644858]; SLCO2B1 [PMID 20176623, 28644858]; TSHB.
TG is affected by 15-deoxy-delta(12,14)-prostaglandin J2 [PMID 11078701]; 2,2',4,4',5,5'-hexachlorobiphenyl [PMID 31454572]; 2,3',4,4',5-Pentachlorobiphenyl [PMID 25644787]; 4,4'-sulfonyldiphenol [PMID 27685785]; 4-phenylbutyric acid [PMID 25295624, 36005737]; 5-aza-2'-deoxycytidine [PMID 19524134]; 6-propyl-2-thiouracil [PMID 22342233, 30047161]; Arsenic [PMID 25304211]; CGP 52608 [PMID 28238834]; N-benzyloxycarbonyl-L-leucyl-L-leucyl-L-leucinal [PMID 25295624]; O-methyleugenol [PMID 32234424]; PCB138 [PMID 31454572]; aflatoxin B1 [PMID 22100608, 27153756, 30157460]; all-trans-retinoic acid [PMID 17679169, 19524134, 23724009]; amiodarone [PMID 18020914, 25295624]; benzo[a]pyrene [PMID 22228805, 27901495, 30157460, 35870112]; calcitriol [PMID 21592394]; cisplatin [PMID 27392435]; disodium selenite [PMID 18175754]; efavirenz [PMID 16030158]; lovastatin [PMID 12843138]; mono(2-ethylhexyl) phthalate [PMID 36005737]; mono(5-carboxy-2-ethylpentyl) phthalate [PMID 34708313]; nevirapine [PMID 16030158]; nickel atom [PMID 24768652, 25583101].
TG is affected by ozone [PMID 35430440]; perfluorooctanoic acid [PMID 34246126]; prostaglandin D2 [PMID 11078701]; prostaglandin J2 [PMID 11078701]; sodium arsenite [PMID 28589171]; testosterone [PMID 21592394]; valproic acid [PMID 29154799]; vemurafenib [PMID 26751190]; vorinostat [PMID 26751190].
TG is in a complex with RORA.